capsule polysaccharide biosynthesis locus of Bacteroides fragilis (PUL0518)
============================================================

Experimentally studied polysaccharide utilization locus (dbCAN-PUL).
Substrate: capsule polysaccharide
Direction: biosynthesis
Organism: Bacteroides fragilis
Genome: NC_006347.1, 1777755-1802668
Loci: BF1530-BF1551
Evidence: sequence homology analysis, microscopy
PMID: 20829291
CAZyme families: GT2,GT2,GT4,GT4
Paper: Twenty-eight divergent polysaccharide loci specifying within- and amongst-strain capsule diversity in three strains of Bacteroides fragilis. 20829291, Microbiology (Reading). 2010 Nov;156(Pt 11):3255-3269. doi: 10.1099/mic.0.042978-0. Epub 2010 Sep 9.

Comparison of the complete genome sequence of Bacteroides fragilis 638R, originally isolated in the USA, was made with two previously sequenced strains isolated in the UK (NCTC 9343) and Japan (YCH46). The presence of 10 loci containing genes associated with polysaccharide (PS) biosynthesis, each including a putative Wzx flippase and Wzy polymerase, was confirmed in all three strains, despite a lack of cross-reactivity between NCTC 9343 and 638R surface PS-specific antibodies by immunolabelling and microscopy. Genomic comparisons revealed an exceptional level of PS biosynthesis locus diversity. Of the 10 divergent PS-associated loci apparent in each strain, none is similar between NCTC 9343 and 638R. YCH46 shares one locus with NCTC 9343, confirmed by mAb labelling, and a second different locus with 638R, making a total of 28 divergent PS biosynthesis loci amongst the three strains. The lack of expression of the phase-variable large capsule (LC) in strain 638R, observed in NCTC 9343, is likely to be due to a point mutation that generates a stop codon within a putative initiating glycosyltransferase, necessary for the expression of the LC in NCTC 9343. Other major sequence differences were observed to arise from different numbers and variety of inserted extra-chromosomal elements, in particular prophages. Extensive horizontal gene transfer has occurred within these strains, despite the presence of a significant number of divergent DNA restriction and modification systems that act to prevent acquisition of foreign DNA. The level of amongst-strain diversity in PS biosynthesis loci is unprecedented.

Genes in order:

BF_RS07190, 1-1824 (+): signal transduction protein, Fer4
BF_RS07195, 1830-3557 (+)
BF_RS07200, 3577-3819 (+)
BF_RS07205, 3865-5352 (+)
BF_RS07210 (rfbF), 5387-6199 (+)
BF_RS07215, 6138-6593 (+)
BF_RS07220 (rfbG), 6590-7678 (+)
BF_RS07225, 7678-8568 (+)
BF_RS07230, 8582-9769 (+)
BF_RS07235, 9776-10672 (+)
BF_RS07240, 10669-11568 (+)
BF_RS07245, 11565-12782 (+)
BF_RS07250, 12885-14030 (+)
BF_RS07255, 14014-15015 (+): CAZyme, GT2 + GT2_Glycos_transf_2
BF_RS07260, 15457-16419 (+)
BF_RS07265, 17243-18502 (+)
BF_RS07270, 18444-19256 (+): CAZyme, GT2 + GT2_Glycos_transf_2
BF_RS07275, 19261-20358 (+): CAZyme, GT4
BF_RS07280, 20405-21439 (+): CAZyme, GT4
BF_RS07285, 21444-22934 (+)
BF_RS07290, 22952-23848 (+)
BF_RS07295, 23967-24914 (+): transporter, TC 9.B.146.1.7